Uncharacterized NAD(P)H oxidoreductase YcaK (ycaK, b0901, UniProt P43340)

Organism: Escherichia coli K-12 MG1655
EC: 1.6.99.-
General function: oxidoreductase activity

Gene Ontology
Function: FMN binding; oxidoreductase activity